chikusetsusaponin V
Homo sapiens, Comparative Toxicogenomics Database, MeSH C588229

Interactions in context:
- chikusetsusaponin V inhibits the reaction [1-Methyl-4-phenylpyridinium results in increased expression of BAX protein] (PMID 25073091)
- chikusetsusaponin V inhibits the reaction [1-Methyl-4-phenylpyridinium results in decreased expression of BCL2 protein] (PMID 25073091)
- chikusetsusaponin V inhibits the reaction [1-Methyl-4-phenylpyridinium results in increased expression of CASP12 mRNA] (PMID 25073091)
- chikusetsusaponin V inhibits the reaction [1-Methyl-4-phenylpyridinium results in increased expression of HSPA5 protein] (PMID 25073091)
- chikusetsusaponin V inhibits the reaction [1-Methyl-4-phenylpyridinium results in decreased expression of SIRT1 protein] (PMID 25073091)
- chikusetsusaponin V inhibits the reaction [1-Methyl-4-phenylpyridinium results in decreased expression of SOD2 mRNA] (PMID 25073091)

Effects on cell and tissue processes:
- chikusetsusaponin V inhibits the reaction [1-Methyl-4-phenylpyridinium results in decreased cell population proliferation], in Neurons, Cell Line, Tumor (PMID 25073091)
- chikusetsusaponin V inhibits the reaction [1-Methyl-4-phenylpyridinium results in increased reactive oxygen species metabolic process], in Neurons, Cell Line, Tumor (PMID 25073091)
- chikusetsusaponin V inhibits the reaction [1-Methyl-4-phenylpyridinium affects regulation of mitochondrial membrane potential], in Neurons, Cell Line, Tumor (PMID 25073091)
